EC 3.4.23.46: memapsin 2 (BRENDA) (part 10 of 10)
Reaction: broad endopeptidase specificity. Cleaves Glu-Val-Asn-Leu-/-Asp-Ala-Glu-Phe in the Swedish variant of Alzheimer's amyloid precursor protein

Chlebek, J.; De Simone, A.; Hostalkova, A.; Opletal, L.; Perez, C.; Perez, D.I.; Havlikova, L.; Cahlikova, L.; Andrisano, V. Application of BACE1 immobilized enzyme reactor for the characterization of multifunctional alkaloids from Corydalis cava (Fumariaceae) as Alzheimers disease targets (2016), Fitoterapia, 109, 241-247 .
Organisms: Homo sapiens
Protein: BACE1 (P56817)
Natural substrates and products: amyloid-beta precursor protein + H2O -> ?
Substrates and products: M-2420 + H2O -> ?; rhodamine-Glu-Val-Asn-Leu-Asp-Ala-Glu-Phe-Lys-quencher + H2O -> ?
Inhibitors (-): (+)-canadaline (41.02% inhibition at 0.005 mM); (+)-corynoline (21.91% inhibition at 0.005 mM); (+/-)-corycavidine (26.87% inhibition at 0.005 mM); (-)-corycavamine (34.4% inhibition at 0.005 mM); (-)-isocorypalmine (26.68% inhibition at 0.005 mM); (-)-scoulerine (24.34% inhibition at 0.005 mM); Allocryptopine (26.18% inhibition at 0.005 mM); not inhibited by 0.005 mM (+)-canadine, (+)-corydaline, (+)-tetrahydropalmatine, (+)-corydine, (+)-bulbocapnine, (+)-corypalmine, (-)-sinoacutine, and (+)-N-methyllaurotetanine
IC50: 0.03359 mM for (+)-corynoline (at pH 4.0 and 25°C); 0.04116 mM for (-)-corycavamine (at pH 4.0 and 25°C)
Names used: BACE1; beta-site amyloid precursor protein cleaving enzyme 1

Ellis, C.R.; Shen, J. pH-Dependent population shift regulates BACE1 activity and inhibition (2015), J. Am. Chem. Soc., 137, 9543-9546 .
Organisms: Homo sapiens
Protein: BACE1 (P56817)
Natural substrates and products: amyloid-beta precursor protein + H2O -> ?
Inhibitors (-): OM99-2
Localisation: endosome; Golgi apparatus
pH optimum: 4.5
Names used: BACE1; beta-secretase; beta-site amyloid precursor protein cleavage enzyme

Manoharan, P.; Chennoju, K.; Ghoshal, N. Computational analysis of BACE1-ligand complex crystal structures and linear discriminant analysis for identification of BACE1 inhibitors with anti P-glycoprotein binding property (2018), J. Biomol. Struct. Dyn., 36, 262-276 .
Organisms: Homo sapiens
Protein: BACE1 (P56817)
Names used: BACE1

Gutierrez, L.J.; Parravicini, O.; Sanchez, E.; Rodriguez, R.; Cobo, J.; Enriz, R.D. New substituted aminopyrimidine derivatives as BACE1 inhibitors in silico design, synthesis and biological assays (2019), J. Biomol. Struct. Dyn., 37, 229-246 .
Organisms: Homo sapiens
Protein: BACE1 (P56817)
Natural substrates and products: amyloid-beta precursor protein + H2O -> ?
Inhibitors (-): (6R)-2-amino-3,6-dimethyl-6-(2-phenylethyl)-5,6-dihydropyrimidin-4(3H)-one; (6R)-2-amino-6-[2-(3'-methoxybiphenyl-4-yl)ethyl]-3,6-dimethyl-5,6-dihydropyrimidin-4(3H)-one; (6R)-2-amino-6-[2-(biphenyl-4-yl)ethyl]-3,6-dimethyl-5,6-dihydropyrimidin-4(3H)-one; (6S)-2-amino-6-(3'-methoxybiphenyl-3-yl)-3,6-dimethyl-5,6-dihydropyrimidin-4(3H)-one; 2-amino-3-methyl-6-(naphthalen-2-ylmethyl)pyrimidin-4(3H)-one; 2-amino-6-(3a,7a-dihydro-1H-indol-6-ylmethyl)-3-methylpyrimidin-4(3H)-one; 2-amino-6-(3a,7a-dihydro-1H-indol-6-ylmethyl)pyrimidin-4(3H)-one; 2-amino-6-benzyl-3-methylpyrimidin-4(3H)-one; 2-amino-8-(2-nitrophenyl)-9-phenyl-1,9-dihydro-6H-purin-6-one; 2-amino-8-(4-bromophenyl)-9-phenyl-1,9-dihydro-6H-purin-6-one; 5-[(E)-benzylideneamino]-6-methoxy-N4-phenylpyrimidine-2,4-diamine; 5-[(E)-[(2,4,-diclorophenyl)methylidene]amino]-6-methoxy-N4-phenylpyrimidine-2,4-diamine; 5-[(E)-[(2-chlorophenyl)methylidene]amino]-6-methoxy-N4-phenylpyrimidine-2,4-diamine; 6-methoxy-5-[(E)-(4-methylbenzylidene)amino]-N4-phenylpyrimidine-2,4-diamine; 6-methoxy-5-[(E)-[(2-nitrophenyl)methylidene]amino]-N4-phenylpyrimidine-2,4-diamine; 6-methoxy-N4-phenyl-5-[(E)-[4-(trifluoromethyl)benzylidene]amino]pyrimidine-2,4-diamine
IC50: 0.00008 mM for (6R)-2-amino-6-[2-(3'-methoxybiphenyl-4-yl)ethyl]-3,6-dimethyl-5,6-dihydropyrimidin-4(3H)-one (pH and temperature not specified in the publication); 0.00038 mM for (6S)-2-amino-6-(3'-methoxybiphenyl-3-yl)-3,6-dimethyl-5,6-dihydropyrimidin-4(3H)-one (pH and temperature not specified in the publication); 0.0016 mM for (6R)-2-amino-6-[2-(biphenyl-4-yl)ethyl]-3,6-dimethyl-5,6-dihydropyrimidin-4(3H)-one (pH and temperature not specified in the publication); 0.012 mM for 5-[(E)-[(2,4,-diclorophenyl)methylidene]amino]-6-methoxy-N4-phenylpyrimidine-2,4-diamine (pH and temperature not specified in the publication); 0.02 mM for 5-[(E)-benzylideneamino]-6-methoxy-N4-phenylpyrimidine-2,4-diamine (pH and temperature not specified in the publication); 0.034 mM for (6R)-2-amino-3,6-dimethyl-6-(2-phenylethyl)-5,6-dihydropyrimidin-4(3H)-one (pH and temperature not specified in the publication); 0.036 mM for 2-amino-3-methyl-6-(naphthalen-2-ylmethyl)pyrimidin-4(3H)-one (pH and temperature not specified in the publication); 0.038 mM for 6-methoxy-N4-phenyl-5-[(E)-[4-(trifluoromethyl)benzylidene]amino]pyrimidine-2,4-diamine (pH and temperature not specified in the publication); 0.044 mM for 6-methoxy-5-[(E)-(4-methylbenzylidene)amino]-N4-phenylpyrimidine-2,4-diamine (pH and temperature not specified in the publication); 0.05 mM for 6-methoxy-5-[(E)-[(2-nitrophenyl)methylidene]amino]-N4-phenylpyrimidine-2,4-diamine (pH and temperature not specified in the publication); 0.075 mM for 5-[(E)-[(2-chlorophenyl)methylidene]amino]-6-methoxy-N4-phenylpyrimidine-2,4-diamine (pH and temperature not specified in the publication); 0.077 mM for 2-amino-6-(3a,7a-dihydro-1H-indol-6-ylmethyl)-3-methylpyrimidin-4(3H)-one (pH and temperature not specified in the publication); 0.13 mM for 2-amino-6-(3a,7a-dihydro-1H-indol-6-ylmethyl)pyrimidin-4(3H)-one (pH and temperature not specified in the publication); 0.21 mM for 2-amino-8-(4-bromophenyl)-9-phenyl-1,9-dihydro-6H-purin-6-one (pH and temperature not specified in the publication); 0.22 mM for 2-amino-6-benzyl-3-methylpyrimidin-4(3H)-one (pH and temperature not specified in the publication); 0.23 mM for 2-amino-8-(2-nitrophenyl)-9-phenyl-1,9-dihydro-6H-purin-6-one (pH and temperature not specified in the publication)
Names used: BACE1

Wu, Y.J.; Guernon, J.; Shi, J.; Marcin, L.; Higgins, M.; Rajamani, R.; Muckelbauer, J.; Lewis, H.; Chang, C.; Camac, D.; Toyn, J.H.; Ahlijanian, M.K.; Albright, C.F.; Macor, J.E.; Thompson, L.A. Discovery of S3-truncated, C-6 heteroaryl substituted aminothiazine beta-site APP cleaving enzyme-1 (BACE1) inhibitors (2016), J. Med. Chem., 59, 8593-8600 .
Organisms: Mus musculus
Protein: Bace1 (P56818)
Natural substrates and products: amyloid-beta precursor protein + H2O -> ?
Inhibitors (-): (4S)-4-(2,4-difluorophenyl)-6-(3,5-dimethyl-1,2-oxazol-4-yl)-4-methyl-5,6-dihydro-4H-1,3-thiazin-2-amine; (4S)-4-[2,4-difluoro-5-(pyrimidin-5-yl)phenyl]-6-(3,5-dimethyl-1,2-oxazol-4-yl)-4-methyl-5,6-dihydro-4H-1,3-thiazin-2-amine; (4S,6R)-4-(2,4-difluorophenyl)-4-methyl-6-(pyrimidin-5-yl)-5,6-dihydro-4H-1,3-thiazin-2-amine
IC50: 0.000008 mM for (4S)-4-[2,4-difluoro-5-(pyrimidin-5-yl)phenyl]-6-(3,5-dimethyl-1,2-oxazol-4-yl)-4-methyl-5,6-dihydro-4H-1,3-thiazin-2-amine (pH and temperature not specified in the publication); 0.00015 mM for (4S)-4-(2,4-difluorophenyl)-6-(3,5-dimethyl-1,2-oxazol-4-yl)-4-methyl-5,6-dihydro-4H-1,3-thiazin-2-amine (pH and temperature not specified in the publication); 0.00031 mM for (4S,6R)-4-(2,4-difluorophenyl)-4-methyl-6-(pyrimidin-5-yl)-5,6-dihydro-4H-1,3-thiazin-2-amine (pH and temperature not specified in the publication)
Source tissue: brain
Names used: BACE1; beta-site APP cleaving enzyme-1

Fujimoto, K.; Matsuoka, E.; Asada, N.; Tadano, G.; Yamamoto, T.; Nakahara, K.; Fuchino, K.; Ito, H.; Kanegawa, N.; Moechars, D.; Gijsen, H.J.M.; Kusakabe, K.I. Structure-based design of selective beta-site amyloid precursor protein cleaving enzyme 1 (BACE1) inhibitors targeting the flap to gain selectivity over BACE2 (2019), J. Med. Chem., 62, 5080-5095 .
Organisms: Homo sapiens
Protein: BACE1 (P56817)
Natural substrates and products: amyloid-beta precursor protein + H2O -> ?
Inhibitors (-): (R)-N-(3-(3-amino-1-methyl-9-oxa-4-thia-2-azaspiro[5.5]undec-2-en-1-yl)-4-fluorophenyl)-5-(fluoromethoxy)pyrazine-2-carboxamide; (R)-N-(3-(3-amino-5-methyl-9,9-dioxido-2,9-dithia-4-azaspiro[5.5]undec-3-en-5-yl)-4-fluorophenyl)-5-(fluoromethoxy)pyrazine-2-carboxamide; (R)-N-(3-(3-amino-9,9-difluoro-5-methyl-2-thia-4-azaspiro[5.5]undec-3-en-5-yl)-4-fluorophenyl)-5-(fluoromethoxy)pyrazine-2-carboxamide; (R)-N-(3-(7-amino-2,2-difluoro-9-methyl-6-thia-8-azaspiro[3.5]non-7-en-9-yl)-4-fluorophenyl)-5-(fluoromethoxy)pyrazine-2-carboxamide; (S)-N-(3-(2-amino-4-methyl-5,6-dihydro-4H-1,3-thiazin-4-yl)-4-fluorophenyl)-5-(2,2,2-trifluoroethoxy)pyrazine-2-carboxamide; (S)-N-(3-(2-amino-4-methyl-5,6-dihydro-4H-1,3-thiazin-4-yl)-4-fluorophenyl)-5-(difluoromethyl)pyrazine-2-carboxamide; (S)-N-(3-(2-amino-4-methyl-5,6-dihydro-4H-1,3-thiazin-4-yl)-4-fluorophenyl)-5-(fluoromethoxy)pyrazine-2-carboxamide; (S)-N-(3-(2-amino-4-methyl-5,6-dihydro-4H-1,3-thiazin-4-yl)-4-fluorophenyl)-5-chloropicolinamide; (S)-N-(3-(2-amino-4-methyl-5,6-dihydro-4H-1,3-thiazin-4-yl)-4-fluorophenyl)-5-cyanopicolinamide; (S)-N-(3-(2-amino-4-methyl-5,6-dihydro-4H-1,3-thiazin-4-yl)-4-fluorophenyl)-5-fluoropicolinamide; (S)-N-(3-(2-amino-4-methyl-5,6-dihydro-4H-1,3-thiazin-4-yl)-4-fluorophenyl)-5-methoxypyrazine-2-carboxamide; 4-[2-(2,6-diethylpyridin-4-yl)-5-(pyrimidin-5-yl)phenyl]-1-methyl-4,5-dihydro-1H-imidazol-2-amine; N-(3-((4R,5R)-2-amino-5-methoxy-4-methyl-5,6-dihydro-4H-1,3-thiazin-4-yl)-4-fluorophenyl)-5-(fluoromethoxy)pyrazine-2-carboxamide; N-(3-((4S,5R)-2-amino-4-methyl-5-(tetrahydro-2H-pyran-4-yl)-5,6-dihydro-4H-1,3-thiazin-4-yl)-4-fluorophenyl)-5-(fluoromethoxy)pyrazine-2-carboxamide; N-(3-((4S,5R)-2-amino-4-methyl-5-phenyl-5,6-dihydro-4H-1,3-thiazin-4-yl)-4-fluorophenyl)-5-(fluoromethoxy)pyrazine-2-carboxamide; N-(3-((4S,5S)-2-amino-4-methyl-5-phenyl-5,6-dihydro-4H-1,3-thiazin-4-yl)-4-fluorophenyl)-5-(fluoromethoxy)pyrazine-2-carboxamide; N-[2-[(4aR,6S,8aR)-2-amino-6-methyl-4,4a,5,6-tetrahydropyrano[3,4-d][1,3]thiazin-8a(8H)-yl]-1,3-thiazol-4-yl]-5-(difluoromethoxy)pyridine-2-carboxamide; N-[3-[(4aS,5S,7aS)-2-amino-5-(trifluoromethyl)-4a,5-dihydro-4H-furo[3,4-d][1,3]thiazin-7a(7H)-yl]-4-fluorophenyl]-5-(1H-1,2,4-triazol-1-yl)pyrazine-2-carboxamide; [(1S,5S,6S)-3-amino-5-(2-fluoro-5-[(Z)-2-fluoro-2-[5-(prop-2-yn-1-yloxy)pyrazin-2-yl]ethenyl]phenyl)-5-methyl-2-thia-4-azabicyclo[4.1.0]hept-3-en-1-yl][(3R)-3-methylmorpholin-4-yl]methanone
IC50: 0.0000017 mM for N-(3-((4S,5R)-2-amino-4-methyl-5-phenyl-5,6-dihydro-4H-1,3-thiazin-4-yl)-4-fluorophenyl)-5-(fluoromethoxy)pyrazine-2-carboxamide (pH and temperature not specified in the publication); 0.0000032 mM for (S)-N-(3-(2-amino-4-methyl-5,6-dihydro-4H-1,3-thiazin-4-yl)-4-fluorophenyl)-5-cyanopicolinamide (pH and temperature not specified in the publication); 0.0000032 mM for N-(3-((4S,5R)-2-amino-4-methyl-5-(tetrahydro-2H-pyran-4-yl)-5,6-dihydro-4H-1,3-thiazin-4-yl)-4-fluorophenyl)-5-(fluoromethoxy)pyrazine-2-carboxamide (pH and temperature not specified in the publication); 0.0000033 mM for N-(3-((4S,5S)-2-amino-4-methyl-5-phenyl-5,6-dihydro-4H-1,3-thiazin-4-yl)-4-fluorophenyl)-5-(fluoromethoxy)pyrazine-2-carboxamide (pH and temperature not specified in the publication); 0.0000038 mM for (R)-N-(3-(3-amino-5-methyl-9,9-dioxido-2,9-dithia-4-azaspiro[5.5]undec-3-en-5-yl)-4-fluorophenyl)-5-(fluoromethoxy)pyrazine-2-carboxamide (pH and temperature not specified in the publication); 0.0000046 mM for (S)-N-(3-(2-amino-4-methyl-5,6-dihydro-4H-1,3-thiazin-4-yl)-4-fluorophenyl)-5-chloropicolinamide (pH and temperature not specified in the publication); 0.0000049 mM for (S)-N-(3-(2-amino-4-methyl-5,6-dihydro-4H-1,3-thiazin-4-yl)-4-fluorophenyl)-5-(fluoromethoxy)pyrazine-2-carboxamide (pH and temperature not specified in the publication); 0.0000055 mM for (R)-N-(3-(7-amino-2,2-difluoro-9-methyl-6-thia-8-azaspiro[3.5]non-7-en-9-yl)-4-fluorophenyl)-5-(fluoromethoxy)pyrazine-2-carboxamide (pH and temperature not specified in the publication); 0.0000072 mM for (S)-N-(3-(2-amino-4-methyl-5,6-dihydro-4H-1,3-thiazin-4-yl)-4-fluorophenyl)-5-(2,2,2-trifluoroethoxy)pyrazine-2-carboxamide (pH and temperature not specified in the publication); 0.0000083 mM for N-(3-((4R,5R)-2-amino-5-methoxy-4-methyl-5,6-dihydro-4H-1,3-thiazin-4-yl)-4-fluorophenyl)-5-(fluoromethoxy)pyrazine-2-carboxamide (pH and temperature not specified in the publication); 0.000011 mM for (S)-N-(3-(2-amino-4-methyl-5,6-dihydro-4H-1,3-thiazin-4-yl)-4-fluorophenyl)-5-methoxypyrazine-2-carboxamide (pH and temperature not specified in the publication); 0.000013 mM for (S)-N-(3-(2-amino-4-methyl-5,6-dihydro-4H-1,3-thiazin-4-yl)-4-fluorophenyl)-5-fluoropicolinamide (pH and temperature not specified in the publication); 0.000015 mM for (R)-N-(3-(3-amino-1-methyl-9-oxa-4-thia-2-azaspiro[5.5]undec-2-en-1-yl)-4-fluorophenyl)-5-(fluoromethoxy)pyrazine-2-carboxamide (pH and temperature not specified in the publication); 0.000016 mM for (R)-N-(3-(3-amino-9,9-difluoro-5-methyl-2-thia-4-azaspiro[5.5]undec-3-en-5-yl)-4-fluorophenyl)-5-(fluoromethoxy)pyrazine-2-carboxamide (pH and temperature not specified in the publication); 0.00002 mM for (S)-N-(3-(2-amino-4-methyl-5,6-dihydro-4H-1,3-thiazin-4-yl)-4-fluorophenyl)-5-(difluoromethyl)pyrazine-2-carboxamide (pH and temperature not specified in the publication)
Names used: BACE1; beta-site amyloid precursor protein cleaving enzyme 1

Kumalo, H.M.; Soliman, M.E. A comparative molecular dynamics study on BACE1 and BACE2 flap flexibility (2016), J. Recept. Signal Transduct. Res., 36, 505-514 .
Organisms: Homo sapiens
Protein: BACE1 (P56817)
Natural substrates and products: amyloid-beta precursor protein + H2O -> ?
Names used: BACE1; beta-amyloid precursor protein cleavage enzyme 1

Manoharan, P.; Chennoju, K.; Ghoshal, N. Target specific proteochemometric model development for BACE1 - protein flexibility and structural water are critical in virtual screening (2015), Mol. Biosyst., 11, 1955-1972 .
Organisms: Homo sapiens
Protein: BACE1 (P56817)
Natural substrates and products: amyloid-beta precursor protein + H2O -> ?
Names used: BACE1

Tallon, C.; Rockenstein, E.; Masliah, E.; Farah, M.H. Increased BACE1 activity inhibits peripheral nerve regeneration after injury (2017), Neurobiol. Dis., 106, 147-157 .
Organisms: Mus musculus
Protein: Bace1 (P56818)
Natural substrates and products: amyloid-beta precursor protein + H2O -> ?
Function: physiological function (enzyme activity levels have an inverse effect on peripheral nerve repair after injury. Neuronal enzyme activity levels impact peripheral nerve regeneration. Enzyme overexpression impairs axonal regeneration as early as 3 days after injury and leads to impaired axonal regeneration 10 days after injury)
Source tissue: neuron; sciatic nerve
Names used: BACE1; beta-site APP-cleaving enzyme 1

Dai, X.; Chang, P.; Li, X.; Gao, Z.; Sun, Y. The inhibitory effect of chitosan oligosaccharides on beta-site amyloid precursor protein cleaving enzyme 1 (BACE1) in HEK293 APPswe cells (2018), Neurosci. Lett., 665, 80-85 .
Organisms: Homo sapiens
Protein: BACE1 (P56817)
Natural substrates and products: amyloid-beta precursor protein + H2O -> ?
Inhibitors (-): chitosan oligosaccharide (IC50 of 0.098 mg/ml)
Expression: down-regulated (treatment with chitosan oligosaccharides (0.001-5 mg/ml) results in a dramatic reduction in enzyme mRNA level and activity)
Source tissue: HEK-293-APPswe cell (HEK-293 cell transfected with a Swedish mutant APP695 K595N/M596L)
Subunits: x * 70000, SDS-PAGE
Names used: BACE1; beta-site amyloid precursor protein cleaving enzyme 1